Ortholog: sialic acid binding Ig-like lectin 16
KEGG ortholog K24330
Symbol: SIGLEC16

[Functional classification]
- KEGG Orthology (KO) > Brite Hierarchies > Protein families: signaling and cellular processes > Lectins
- Lectins > I-type lectins (Siglecs)

[Genes in model organisms]
- Homo sapiens (human): SIGLEC16

[References]
- Cao H et al. SIGLEC16 encodes a DAP12-associated receptor expressed in macrophages that evolved from its inhibitory counterpart SIGLEC11 and has functional and non-functional alleles in humans. Eur J Immunol 38:2303-15 (2008) doi:10.1002/eji.200738078
